Tdrkh (MGI:MGI:1919884)
GO-CAM causal activity model. Organism: Mus musculus.

Annotated activities:
- Tdrkh has protein binding; input Piwil1 [PMID 19918066]
Other statements:
- Tdrkh (located in cytoplasm (part of spermatocyte; part of testis)) [PMID 19918066]
- Tdrkh (located in mitochondrion) [PMID 18614015]